Regulon: TsrR regulon
Species: Shewanella piezotolerans WP3
Database: RegPrecise 3
Biological process: Thiosulfate reduction
Effector: Thiosulfate
Regulator family: [Other]
Regulator locus tag: swp_4644
Regulog: TsrR - Shewanellaceae
Regulator type: Transcription factor
Size: 14 genes in 2 operons
Method: comparative genomics reconstruction; positions are relative to the first gene's start codon

Regulated operons:
Operon tsrA-tsrB-tsrC-tsrD-tsrE-tsrF-tsrG-tsrH-tsrI-tsrY-tsrR
  Site: CTTTTTTTAGATCTAAAAATAA at -366 (score 6.4)
  tsrA (swp_4657): Predicted thiosulfate respiratory reductase, cytochrome c-552/4 subunit TsrA
  tsrB (swp_4656): Predicted thiosulfate respiratory reductase, rhodanese domain protein TsrB
  tsrC (swp_4655): Predicted thiosulfate respiratory reductase maturation protein TsrC, peptidyl-prolyl cis-trans isomerase
  tsrD (swp_4654): Predicted thiosulfate respiratory reductase maturation protein TsrD, cytochrome c-type heme lyase
  tsrE (swp_4653): Predicted thiosulfate respiratory reductase, 4Fe-4S protein TsrE
  tsrF (swp_4652): Predicted thiosulfate respiratory reductase, integral transmembrane protein TsrF
  tsrG (swp_4651): Predicted thiosulfate respiratory reductase maturation protein, outer-membrane lipoprotein TsrG
  tsrH (swp_4649): Predicted thiosulfate respiratory reductase maturation protein TsrH
  tsrI (swp_4648): Predicted thiosulfate respiratory reductasematuration protein TsrI (ATPase)
  tsrY (swp_4647): Predicted thiosulfate respiratory reductase maturation transmembrane protein TsrJ
  tsrR (swp_4644): Predicted transcriptional regulator, winged HTH domain
Operon ccmF-2-ccmL-ccmH
  Site: TTATTTTTAGATCTAAAAAAAG at -258 (score 6.4)
  ccmF-2 (swp_4658): Cytochrome c heme lyase subunit CcmF
  ccmL (swp_4659): Cytochrome c heme lyase subunit CcmL
  ccmH (swp_4660): Thioredoxin
